Hemp fruit (JP19)
KEGG drug D06793

## Properties
* Source: Cannabis sativa
* Component: (Linoleic acid | Palmitic acid), Cannabisin A, Cannabisin B, Cannabisin C, Cannabisin D, Cannabisin E, Cannabisin F, Cannabisin G, Oleic acid, Linolenic acid, Inositol, Dextrin, N-Methylnicotinate, Choline, Lecithin, Citrate, Edestin

## Efficacy
* Laxative (cathartic)

## Classification
* Therapeutic category of drugs in Japan > 5  Crude drugs and Chinese medicine formulations > 51  Crude drugs > 510  Crude drugs > 5100  Crude drugs
* Risk category of Japanese OTC drugs > Third-class OTC drugs > Crude drugs > Hemp fruit
* Traditional Chinese Medicine in Japan > Crude drugs > Purgative drugs > Purgative drugs
* Crude drugs > Dicot plants: rosids > Cannabaceae (hop family)
* Drugs listed in the Japanese Pharmacopoeia > Crude drugs

## Comment
* Cannabaceae (hop family) Hemp fruit
* Major component: Palmitic acid
* Therapeutic category: 5100
* Product: D06793<JP>

## Cross-references
* PubChem: 47208444
